Anti-Inflammatory Influences of Cystic Fibrosis Transmembrane Conductance Regulator Drugs on Lung Inflammation in Cystic Fibrosis
Anti-Inflammatory Influences of Cystic Fibrosis Transmembrane Conductance Regulator Drugs on Lung Inflammation in Cystic Fibrosis. Kiera H. Harwood, et al. Int J Mol Sci. 2021 Jul;22(14):7606. PMC8306345, F4

Simplified schematic outlining the ability of CFTR to negatively regulate the pro-inflammatory response of airway epithelial cells. CFTR prevents the overproduction of hypophosphorylated IκΒ-β, preventing the overactivation of the NFκΒ pathway. CFTR also negatively regulates the PGE2-mediated cyclooxygenase-2 (COX-2) positive feedback loop, preventing the excessive production of prostaglandin (PG) E2.

Candidate Homo sapiens genes, from OCR of the figure and alias matching: CFTR, NFKBIB, NFKB1, RELA, RELB, REL, NFKB2, CXCL8, PTGS2, CREB1, CREB3, CREB5, CREB3L1, CREB3L2, CREB3L3, CREB3L4, CREM, ATF1, ATF2, PRKAR1A, PRKAR1B, PRKAR2A, PRKAR2B, PRKACA, PRKACB, PRKACG
